Pathway figure: Integration of metabolic control, cell growth and proliferation, and their regulation by phosphoinositides
Paper: Phosphoinositides: Tiny Lipids With Giant Impact on Cell Regulation. Tamas Balla. Physiol Rev. 2013 Jul;93(3):1019-1137. PMC3962547, F14
Possible Homo sapiens genes, matched automatically to the figure's text: PDK1, TSC2, RHEB, PLD1

Caption: Integration of metabolic control, cell growth and proliferation, and their regulation by phosphoinositides. One of the main effectors of PI3K activation is the Akt/PKB protein kinase that is activated by translocation to the membrane by binding via its PH domain to PtdIns(3,4,5)P3 [and PtdIns(3,4)P2]. This recruitment is important for phosphorylation of Akt/PKB by two protein kinases, PDK1 (on Thr308) and the mTORC2 complex (on Ser473). These two kinases are also activated by PtdIns(3,4,5)P3. Although Akt signals in a number of other directions (not shown here for simplicity), one of its major functions is to control the activity of the mTORC1 complex. Active Akt stimulates mTORC1 by inhibiting the GAP activity of the TSC1/2 complex, the latter limiting the activity of the Rheb GTP binding proteins that are upstream activators of the mTORC1 complex. Active mTORC1 is a signal for cell growth and proliferation and inhibits apoptosis and autophagy. In case of starvation, energy depletion, stress, or hypoxia, mTORC1 is inhibited, and these signals activate the TSC1/2 complex. Under these conditions autophagy is stimulated. A different pathway is used during amino acid sensing. Amino acids activate the Rag GTPases and induce translocation of the mTORC1 complex to the surface of the lysosomes. The classIII PI3K hVPS34 is also important for the amino acid sensing pathway for mTORC1 activation using a pathway that works parallel to the Rag GTPases and which requires PLD1, and PtdIns3P binding to the PX domain of PLD. Recently, the class II PI3Ks and PtdIns(3,5)P2 production was also shown to stimulate mTORC1. Paradoxically, autophagy also requires PtdIns3P and VPS34, and it is most likely that the VPS34 that serves as a mediator of mTORC1 activation by amino acids works in a different complex and location than the one that promotes autophagy.
